Reaction: 9beta-stemod-13(17)-en-19-ol (MNXM147892) + Flavin (MNXM729101) + H2O (WATER) = stemod-13(17)-ene (MNXM4830) + Reduced flavin (MNXM728242) + O2 (MNXM735438)
Not balanced or not checked.
Compounds:
- 9beta-stemod-13(17)-en-19-ol (MNXM147892; metacycM:CPD-16679), C20H32O, charge 0, SMILES C=C1CC[C@@]23C[C@@H]1C[C@@H]2CC[C@H]1[C@@](C)(CO)CCC[C@@]13C
- Flavin (MNXM729101; seedM:cpd11630), C12H9N4O2*, charge 0, SMILES [*]N1C2=CC(C)=C(C)C=C2N=C2C(=O)NC(=O)N=C21
- H2O (WATER; mnx:WATER), H2O, charge 0, SMILES [H]O[H]
- stemod-13(17)-ene (MNXM4830; chebi:50068), C20H32, charge 0, SMILES C=C1CC[C@@]23C[C@@H]1C[C@@H]2CC[C@H]1C(C)(C)CCC[C@@]13C
- Reduced flavin (MNXM728242; seedM:cpd21035), C12H11N4O2*, charge 0, SMILES [*]N1C2=CC(C)=C(C)C=C2NC2C(=O)NC(=O)N=C21
- O2 (MNXM735438; chebi:15379), O2, charge 0, SMILES O=O

The same reaction in each source database:
- ModelSEED: O2 + Stemod-13(17)-ene + Reduced flavin = H2O + H+ + Flavin + 9beta-stemod-13(17)-en-19-ol

Names: syn-stemod-13(17)-ene monooxygnease

Source identifiers: ModelSEED rxn47703
MetaNetX MNXR187590
